Caption: Expression profiles of differentially expressed genes (DEGs) associated with jasmonic acid (JA), salicylic acid (SA), and ethylene (ET) signaling pathways in tobacco leaves following cotton bollworm and aphid infestation at 6 h and 24 h post-exposure
Paper: Transcriptomic analysis of a compatible tobacco-herbivore interaction and the role of jasmonoyl-L-isoleucine hydrolase 1 in response to growth/defense trade-off. Yueyue Li, et al. BMC Plant Biol. 2025;25(NA). PMC12750597, F4
Pathway figure: Transcriptomic analysis of a compatible tobacco-herbivore interaction and the role of jasmonoyl-L-isoleucine hydrolase 1 in response to growth/defense trade-off
